Organism: Mus musculus
Source: CORUM 5.0

Subunits:
- Ecsit
- Smad1
- Smad4

Complex: Ecsit complex  (Ecsit2, Smad1, Smad4)